Regulated entity: (S)-lactate
Type: small molecule
Organism: Homo sapiens
Identifier: CHEBI:16651

Curated causal relations that act on it:
LDHA (L-lactate dehydrogenase A chain) up-regulates the quantity of (S)-lactate (small molecule) by chemical modification.
  Evidence (PMID 24929216; Homo sapiens): Glucose and alanine produce pyruvate which is reduced to lactate by lactate dehydrogenase in the cytoplasm without oxygen consumption. Lactate removal takes place via its oxidation to pyruvate by lactate dehydrogenase.

LDHB (L-lactate dehydrogenase B chain) up-regulates the quantity of (S)-lactate (small molecule) by chemical modification.
  Evidence (PMID 24929216; Homo sapiens): Glucose and alanine produce pyruvate which is reduced to lactate by lactate dehydrogenase in the cytoplasm without oxygen consumption. Lactate removal takes place via its oxidation to pyruvate by lactate dehydrogenase.

pyruvate (small molecule) up-regulates the quantity of (S)-lactate (small molecule) as its precursor.
  Evidence (PMID 24929216; Homo sapiens): Glucose and alanine produce pyruvate which is reduced to lactate by lactate dehydrogenase in the cytoplasm without oxygen consumption. Lactate removal takes place via its oxidation to pyruvate by lactate dehydrogenase.